A biochemical reaction

## Equation
S-Adenosyl-L-methionine + Precorrin 4 <=> S-Adenosyl-L-homocysteine + Precorrin 5

## Compounds
* S-Adenosyl-L-methionine (C00019, C15H22N6O5S)
* S-Adenosyl-L-homocysteine (C00021, C14H20N6O5S)
* Precorrin 4 (C06407, C44H52N4O17)
* Precorrin 5 (C06416, C45H54N4O17)

## Substrate-product pairs
* S-Adenosyl-L-methionine / S-Adenosyl-L-homocysteine (RC00003)
* Precorrin 4 / Precorrin 5 (RC01294)

## Pathways
* Porphyrin metabolism (map00860)
* Metabolic pathways (map01100)
* Biosynthesis of cofactors (map01240)

## Modules
* Cobalamin biosynthesis, aerobic, uroporphyrinogen III => precorrin 2 => cobyrinate a,c-diamide (M00925)

The reaction described above: S-adenosyl-L-methionine:precorrin-4 C11 methyltransferase
KEGG reaction R05181

## Enzymes
* precorrin-4 C11-methyltransferase (EC 2.1.1.133)

## Orthologs
* precorrin-4/cobalt-precorrin-4 C11-methyltransferase (cobM, cbiF, K05936)

## Cross-references
* RHEA: 22015
